magnolin
Homo sapiens, Comparative Toxicogenomics Database, MeSH C094148

Interactions in context:
- magnolin inhibits the reaction [Tetradecanoylphorbol Acetate results in increased expression of IL6 mRNA] (PMID 30919561)
- magnolin inhibits the reaction [Tetradecanoylphorbol Acetate results in increased secretion of IL6 protein] (PMID 30919561)
- magnolin promotes the reaction [SB 203580 inhibits the reaction [Tetradecanoylphorbol Acetate results in increased expression of IL6 mRNA]] (PMID 30919561)
- magnolin promotes the reaction [SB 203580 inhibits the reaction [Tetradecanoylphorbol Acetate results in increased secretion of IL6 protein]] (PMID 30919561)
- SB 203580 promotes the reaction [magnolin inhibits the reaction [Tetradecanoylphorbol Acetate results in increased expression of IL6 mRNA]] (PMID 30919561)
- SB 203580 promotes the reaction [magnolin inhibits the reaction [Tetradecanoylphorbol Acetate results in increased secretion of IL6 protein]] (PMID 30919561)
- magnolin affects the reaction [Tetradecanoylphorbol Acetate affects the localization of JUN protein] (PMID 30919561)
- magnolin affects the reaction [Tetradecanoylphorbol Acetate affects the localization of NFKB1 protein] (PMID 30919561)

Effects on cell and tissue processes:
- magnolin inhibits the reaction [Acetaminophen results in increased positive regulation of lipid catabolic process], in Hep G2 Cells (PMID 39952301)
